Pathway figure: Molecular mechanisms of cuproptosis
Paper: Cuproptosis: unveiling a new frontier in cancer biology and therapeutics. Ying Feng, et al. Cell Commun Signal. 2024;22(NA). PMC11064406, F4
Automatic matches of the figure's words to Homo sapiens gene names (unchecked): ATP7B, ATP7A, DLAT, FDX1, LIAS, COX17

Caption: Molecular mechanisms of cuproptosis. The molecular mechanisms underlying cuproptosis involve several key processes facilitated by copper ions. i. Cu(II) outside the cell are reverted to Cu(I) by a reductase enzyme. This oxidization-reduction form of copper is then transported into the cell by CTR1. ii. Copper is handled by various chaperone proteins to prevent toxic accumulation inside cell. ATP7A/B can pump excess copper out of the cell or deliver it to the Golgi apparatus for incorporation into copper-dependent enzymes. iii. Copper plays an essential role in several biochemical pathways inside the mitochondria. Here, it is involved in the ETC, which is a series of protein complexes embedded in the inner mitochondrial membrane. iv. The copper chaperone COX17 delivers copper to the mitochondrial enzyme complexes, such as COO for their proper function. The mitochondrion matrix contains several enzymes, including LIAS and DLAT, which are part of the TCA cycle. v. FDX1 is involved in the transfer of electrons in metabolic processes and is believed to interact with copper ions directly or indirectly affecting the TCA cycle. vi.the presence of mitochondrial DNA suggests that changes in copper homeostasis might impact mitochondrial genetics and, consequently, the function of organelle. Abbreviation: ETC, electron transport chain; IMM, inner mitochondrial membrane; mtDNA, mitochondrial DNA; LIAS, Lipoic Acid Synthase;DLAT; Dihydrolipoamide S-Acetyltransferase
